Increase, sex ratio (F/M)
Key event 2049, AOP-Wiki

Level of organisation: Individual
Upstream events: Delay, Ovarian maturation
Downstream events: Increase, developmental abnormalities

Part of:
- Alcohol dehydrogenase leading to reproductive dysfunction (AOP 465, as key event)